NADH:hydroperoxide oxidoreductase
KEGG reaction R12579

Equation
NADH + ROOH + H+ <=> NAD+ + H2O + ROH

Compounds
* H2O (C00001, H2O)
* NAD+ (C00003, C21H28N7O14P2)
* NADH (C00004, C21H29N7O14P2)
* H+ (C00080, H)
* ROH (C01335, HOR)
* ROOH (C15498, HO2R)

Substrate-product pairs
* NAD+ / NADH (RC00001)

Enzymes
* NADH-dependent peroxiredoxin (EC 1.11.1.26)
